CARD9 (caspase recruitment domain family, member 9)
Signalling relations curated in SPIKE. Organism: Homo sapiens.

- Interacts with: KIAA0408 (IP) [PMID 16189514]; CCDC85B (Y2H) [PMID 16189514]